Relations of Homo sapiens SLC39A1 in HumanCyc, through Pathway Commons
Pathway Commons derived these pairs by rule from the database's reactions. Any PMIDs belong to those reactions, and may not test the pair.

SLC39A1 controls transport of the chemical zinc(2+) [PMID 10364181, 10610721, 10681536, 11301334, 12032886, 12068297 and 11 more].